RIP Kinase-Mediated Necrosis as an Alternative Mechanism of Photoreceptor Death
RIP Kinase-Mediated Necrosis as an Alternative Mechanism of Photoreceptor Death. Yusuke Murakami, et al. Oncotarget. 2011 Jun;2(6):497-509. PMC3248194, F3

A. In response to TNF-α stimulation, RIP1 is recruited to TNFR and forms a membrane associated complex I with TRADD, TRAF2/5 and cIAP1/2, which in turn leads to polyubiquitination of RIP1 and pro-survival NF-κB activation.B. RIP1 switches function to a regulator of cell death when RIP1 is unubiquitinated by A20 or CYLD. Deubiquitination of RIP1 leads to the formation of cytosolic DISC with FADD and caspase-8, the so-called complex II. In contrast to TNF signaling, Fas stimulation directly forms DISC. Activation of caspase-8 in DISC leads to apoptosis induction. During apoptosis, RIP1 is cleaved and inactivated by caspase-8.C. In conditions where caspases are blocked or cannot be activated efficiently, RIP1 binds to RIP3, and both RIP1 and RIP3 kinases are phosphorylated at RIP1-RIP3 complex. RIP1 kinase phosphorylation is critical for necrosis induction. In response to TNF-α, RIP1 binds to NADPH oxidase 1 and produces superoxide. Activated RIP3 binds to PYGL, GLUL and GLUD1 and increases the production of mitochondrial ROS. ROS overproduction leads to mitochondrial dysfunction, resulting in the release of mitochondrial pro-death proteins.

Candidate Homo sapiens genes, from OCR of the figure and alias matching: FAS, TRAF2, FADD, CYLD, TAB2, TAB3, GLUL, PYGL
